BSGT/GLUT1-mediated cone survival via NXNL1 ligand (Human)
Organism: Homo sapiens
Type: Gene Ontology causal activity model
Gene products: BSG, NXNL1, SLC2A1

Activities:
1. receptor ligand activity, enabled by NXNL1 [direct assay: PMID 25957687]
   input: BSG [PMID 25957687]
   part of: photoreceptor cell maintenance [PMID 25957687]
   directly positively regulates (+) step 2 (BSG signaling receptor activity) [direct assay: PMID 25957687]
2. signaling receptor activity, enabled by BSG [direct assay: PMID 25957687]
   input: SLC2A1 [PMID 25957687]
   occurs in: plasma membrane (part of photoreceptor cell) [PMID 15946952]
   part of: photoreceptor cell maintenance [PMID 25957687]
   directly positively regulates (+) step 3 (SLC2A1 D-glucose transmembrane transporter activity) [direct assay: PMID 25957687]
3. D-glucose transmembrane transporter activity, enabled by SLC2A1 [mutant phenotype: PMID 21791420]
   occurs in: plasma membrane (part of photoreceptor cell) [PMID 18245775]
   part of: photoreceptor cell maintenance [PMID 25957687]